zinc chloride
Mytilus galloprovincialis, Comparative Toxicogenomics Database, MeSH C016837

Zinc chloride results in increased activity of protein:
- CASP3 (PMID 16339863)
